glutaconic acid
Rattus norvegicus, Comparative Toxicogenomics Database, MeSH C010971

Effects on cell and tissue processes:
- [Vorinostat affects carboxylic acid metabolic process] which results in increased abundance of glutaconic acid, in Serum (PMID 28084089)
- [Cisplatin affects organic acid metabolic process] which results in increased abundance of glutaconic acid, in Serum (PMID 39182635)
